An enzyme

[Reaction]
* RTP + adenosylcobinamide = adenosylcobinamide phosphate + RDP [where RTP is either ATP or GTP (for symbol definitions, click here)]

[Reactions in KEGG]
* Adenosyl cobinamide + ATP <=> Adenosyl cobinamide phosphate + ADP (R05221)
* Adenosyl cobinamide + GTP <=> Adenosyl cobinamide phosphate + GDP (R06558)

[Substrates]
* ATP; GTP; adenosylcobinamide

[Products]
* adenosylcobinamide phosphate; ADP; GDP

[Pathways]
* Porphyrin metabolism (map00860)
* Metabolic pathways (map01100)

Name of this enzyme: adenosylcobinamide kinase
EC 2.7.1.156
Class: Transferases > Transferring phosphorus-containing groups > Phosphotransferases with an alcohol group as acceptor
Systematic name: RTP:adenosylcobinamide phosphotransferase
Also called: CobU; adenosylcobinamide kinase/adenosylcobinamide-phosphate guanylyltransferase; AdoCbi kinase/AdoCbi-phosphate guanylyltransferase

[Comment]
* In Salmonella typhimurium LT2, under anaerobic conditions, CobU (EC 2.7.7.62 and EC 2.7.1.156), CobT (EC 2.4.2.21), CobC (EC 3.1.3.73) and CobS (EC 2.7.8.26) catalyse reactions in the nucleotide loop assembly pathway, which convert adenosylcobinamide (AdoCbi) into adenosylcobalamin (AdoCbl). CobT and CobC are involved in 5,6-dimethylbenzimidazole activation whereby 5,6-dimethylbenzimidazole is converted to its riboside, alpha-ribazole. The second branch of the nucleotide loop assembly pathway is the cobinamide (Cbi) activation branch where AdoCbi or adenosylcobinamide-phosphate is converted to the activated intermediate AdoCbi-GDP by Cob U. The final step in adenosylcobalamin biosynthesis is the condensation of AdoCbi-GDP with alpha-ribazole, which is catalysed by EC 2.7.8.26, adenosylcobinamide-GDP ribazoletransferase (CobS), to yield adenosylcobalamin. CobU is a bifunctional enzyme that has both kinase (EC 2.7.1.156) and guanylyltransferase (EC 2.7.7.62, adenosylcobinamide-phosphate guanylyltransferase) activities. However, both activities are not required at all times. The kinase activity has been proposed to function only when S. typhimurium is assimilating cobinamide whereas the guanylyltransferase activity is required for both assimilation of exogenous cobinamide and for de novo synthesis of adenosylcobalamin [4].

[Orthologs]
* adenosylcobinamide kinase / adenosylcobinamide-phosphate guanylyltransferase (cobP, cobU, K02231): E. coli cobU

[History]
* EC 2.7.1.156 created 2004

[References]
* O'Toole GA and Escalante-Semerena JC. Purification and characterization of the bifunctional CobU enzyme of Salmonella typhimurium LT2. Evidence for a CobU-GMP intermediate. J Biol Chem 270:23560-9 (1995) PMID:7559521
* Thompson TB et al. Three-dimensional structure of adenosylcobinamide kinase/adenosylcobinamide phosphate guanylyltransferase from Salmonella typhimurium determined to 2.3 A resolution,. Biochemistry 37:7686-95 (1998) PMID:9601028
* Thompson TB et al. Three-dimensional structure of adenosylcobinamide kinase/adenosylcobinamide phosphate guanylyltransferase (CobU) complexed with GMP: evidence for a substrate-induced transferase active site. Biochemistry 38:12995-3005 (1999) PMID:10529169
* Thomas MG et al. Analysis of the adenosylcobinamide kinase/adenosylcobinamide-phosphate guanylyltransferase (CobU) enzyme of Salmonella typhimurium LT2. Identification of residue His-46 as the site of guanylylation. J Biol Chem 275:27576-86 (2000) PMID:10869342
* Warren MJ et al. The biosynthesis of adenosylcobalamin (vitamin B12). Nat Prod Rep 19:390-412 (2002) PMID:12195810
